Protein lipoylation via endogenous pathway in Rickettsia rickettsii (strain Iowa)

Class: Protein modification

Sub-pathway: protein N(6)-(lipoyl)lysine from octanoyl-[acyl-carrier-protein]
Step 1 of 2: Octanoyltransferase, gene lipB (RrIowa_1587), UniProt B0BVP3, EC 2.3.1.181
  octanoyl-[ACP] + L-lysyl-[protein] = N(6)-octanoyl-L-lysyl-[protein] + holo-[ACP] + H(+) [RHEA:17665]
  Location: Cytoplasm
  Evidence for the pathway: by sequence model
Step 2 of 2: Lipoyl synthase, gene lipA (RrIowa_1352), UniProt B0BV26, EC 2.8.1.8
  [[Fe-S] cluster scaffold protein carrying a second [4Fe-4S](2+) cluster] + N(6)-octanoyl-L-lysyl-[protein] + 2 oxidized [2Fe-2S]-[ferredoxin] + 2 S-adenosyl-L-methionine + 4 H(+) = [[Fe-S] cluster scaffold protein] + N(6)-[(R)-dihydrolipoyl]-L-lysyl-[protein] + 4 Fe(3+) + 2 hydrogen sulfide + 2 5'-deoxyadenosine + 2 L-methionine + 2 reduced [2Fe-2S]-[ferredoxin] [RHEA:16585]
  Cofactors: [4Fe-4S] cluster
  Location: Cytoplasm
  Function: Catalyzes the radical-mediated insertion of two sulfur atoms into the C-6 and C-8 positions of the octanoyl moiety bound to the lipoyl domains of lipoate-dependent enzymes, thereby converting the octanoylated domains into lipoylated derivatives.
  Evidence for the pathway: by sequence model
